Regulator: TK1
Type: protein
Organism: Homo sapiens
Identifier: P04183
Protein name: Thymidine kinase, cytosolic

Targets:
TK1 up-regulates the quantity of ADP(3-) (small molecule) by chemical modification. PMID 17407781
TK1 up-regulates the quantity of dTMP(2-) (small molecule) by chemical modification. PMID 17407781
TK1 down-regulates the quantity of ATP(4-) (small molecule) by chemical modification. PMID 17407781
TK1 down-regulates the quantity of thymidine (small molecule) by chemical modification. PMID 17407781